Disease: Arenaviral hemorrhagic fever
KEGG disease H02173
Category: Viral infectious disease

Arenaviral hemorrhagic fever is a group of infectious diseases caused by Arenaviruses, which are in the genus Mammarenavirus, the family Arenaviridae of -ssRNA viruses. Arenaviruses have a natural reservoir in rodents and occasionally infect humans. Phylogenetically, arenaviruses can be divided into Old World and New World groups, reflecting the restricted geographical distribution of natural reservoir species.

[Pathogens]
  (New World clade)
  Junin mammarenavirus (Argentina, 1958)
  Machupo mammarenavirus (Bolivia, 1963)
  Guanarito mammarenavirus (Venezuela, 1989)
  Sabia mammarenavirus (Brazil, 1993)
  Chapare mammarenavirus (Bolivia 2004)
  Lymphocytic choriomeningitis mammarenavirus (St Louis, USA, 1933)
  (Old World clade)
  Lassa mammarenavirus (Nigeria, 1969)
  Lujo mammarenavirus (Zambia & South Africa 2008)

[Subgroups]
  South American hemorrhagic fever
  Lassa fever
  Lymphocytic choriomeningitis

[Classification]
  Human diseases in ICD-11 classification > 01 Certain infectious or parasitic diseases > Certain zoonotic viral diseases > 1D61  Arenavirus disease
  Genome-based classification of infectious diseases > Viral infections > Infections caused by -ssRNA viruses

[Cross-references]
  ICD-11: 1D61

[References]
  Botten J et al. A multivalent vaccination strategy for the prevention of Old World arenavirus infection in humans. J Virol 84:9947-56 (2010) doi:10.1128/JVI.00672-10
